Organism: Nitratidesulfovibrio vulgaris (strain ATCC 29579 / DSM 644 / CCUG 34227 / NCIMB 8303 / VKM B-1760 / Hildenborough) (Desulfovibrio vulgaris)

Sub-pathway: D-glycero-alpha-D-manno-heptose 7-phosphate and D-glycero-beta-D-manno-heptose 7-phosphate from sedoheptulose 7-phosphate
Step 1 of 1: Phosphoheptose isomerase, gene gmhA (DVU_1889), UniProt Q72AV1, EC 5.3.1.28
  2 D-sedoheptulose 7-phosphate = D-glycero-alpha-D-manno-heptose 7-phosphate + D-glycero-beta-D-manno-heptose 7-phosphate [RHEA:27489]
  Cofactors: Zn(2+)
  Location: Cytoplasm
  Evidence for the pathway: by sequence model

Pathway: D-glycero-D-manno-heptose 7-phosphate biosynthesis (carbohydrate biosynthesis) in Nitratidesulfovibrio vulgaris (strain ATCC 29579 / DSM 644 / CCUG 34227 / NCIMB 8303 / VKM B-1760 / Hildenborough) (Desulfovibrio vulgaris).
